# THF regulon

Organism: Pediococcus pentosaceus ATCC 25745
Source: RegPrecise 3
Regulator type: RNA regulatory element
Size: 1 genes in 1 operons
Method: comparative genomics reconstruction; positions are relative to the first gene's start codon

Regulated operons:
- folT. Element: ATGGAGTAGGAATCG... at -163 (score 87.5). Genes: folT (PEPE_1451): Substrate-specific component FolT of folate ECF transporter.

Biological process: Folate metabolism
Effector: Tetrahydrofolate
Regulator family: RF01831
Regulog: THF - Lactobacillaceae
